Relations of Homo sapiens FAM136A in Comparative Toxicogenomics Database, through Pathway Commons
This database curates links between chemicals and genes. Its gene-to-gene pairs are inferred by rule, often only because both genes are linked to the same chemical, so the cited papers may not show a direct effect.

FAM136A has its expression controlled by NOG [PMID 27188386].
FAM136A is affected by 2,3,7,8-tetrachlorodibenzodioxine [PMID 22574217]; 2-methylcholine [PMID 21179406]; FR900359 [PMID 37730182]; Lactic Acid [PMID 30851411]; N(alpha)-methyl-L-tryptophan [PMID 31054353]; aflatoxin B1 [PMID 27153756]; all-trans-retinoic acid [PMID 33167477]; aristolochic acid A [PMID 33212167]; benzo[a]pyrene [PMID 27901495]; cobalt dichloride [PMID 19376846]; copper(II) sulfate [PMID 19549813]; cyclosporin A [PMID 25562108]; dorsomorphin [PMID 27188386]; doxorubicin [PMID 29803840]; ivermectin [PMID 32959892]; paracetamol [PMID 25704631, 33387578]; tetrahydropalmatine [PMID 20109541]; urethane [PMID 28818685]; valproic acid [PMID 25979313, 26272509, 27188386].